# Phosphoenolpyruvate carboxykinase, cytosolic [GTP] (gene PCK1, UniProt P35558, HMDBP00892, locus 20q13.31); also called PEPCK-C, Phosphoenolpyruvate carboxylase

Organism: Homo sapiens
EC: 4.1.1.32, 2.7.11.-
Location: Cytoplasm
General function: Involved in phosphoenolpyruvate carboxykinase activity
Specific function: Catalyzes the conversion of oxaloacetate (OAA) to phosphoenolpyruvate (PEP), the rate-limiting step in the metabolic pathway that produces glucose from lactate and other precursors derived from the citric acid cycle.
Domains: PEPCK (PF00821)

## Reactions
reaction R00431 (experimental data)
reaction R00726 (experimental data)

## Associated metabolites
Phosphoenolpyruvic acid (PMID 17139284, 17016423); Oxalacetic acid; Guanosine triphosphate; Inosine triphosphate; Guanosine diphosphate; Carbon dioxide; IDP

## Pathways
Adipocytokine signaling pathway (map04920); Citrate cycle (TCA cycle) (map00020); Fructose-1,6-diphosphatase deficiency (SMP00562); gluconeogenesis; Glycogen Storage Disease Type 1A (GSD1A) or Von Gierke Disease (SMP00374); Glycogenosis, Type IA. Von gierke disease (SMP00581); Glycogenosis, Type IB (SMP00573); Glycogenosis, Type IC (SMP00574); Glycolysis / Gluconeogenesis (map00010); Glycolysis / Gluconeogenesis (map00010); Insulin signaling pathway (map04910); Leigh Syndrome (SMP00196); Phosphoenolpyruvate carboxykinase deficiency 1 (PEPCK1) (SMP00560); PI3K-Akt signaling pathway (map04151); PPAR signaling pathway (map03320); Primary hyperoxaluria II, PH2 (SMP00558); Proximal tubule bicarbonate reclamation (map04964); Pyruvate Decarboxylase E1 Component Deficiency (PDHE1 Deficiency) (SMP00334); Pyruvate Dehydrogenase Complex Deficiency (SMP00212); Pyruvate kinase deficiency (SMP00559); Pyruvate metabolism (map00620); Pyruvate metabolism (map00620); Triosephosphate isomerase (SMP00563)

## Gene Ontology
Biological process: internal protein amino acid acetylation; gluconeogenesis; oxaloacetate metabolic process; glucose homeostasis; response to insulin stimulus; response to activity; glycerol biosynthetic process from pyruvate; drug metabolic process
Cellular component: cytosol
Function: nucleotide binding; phosphoenolpyruvate carboxykinase activity; gtp binding; guanyl ribonucleotide binding; guanyl nucleotide binding; lyase activity; purine nucleotide binding; carboxy-lyase activity; carbon-carbon lyase activity; catalytic activity; binding
Molecular function: manganese ion binding; GDP binding; phosphoenolpyruvate carboxykinase (GTP) activity; GTP binding; carboxylic acid binding; magnesium ion binding
Process: small molecule metabolic process; alcohol metabolic process; monosaccharide metabolic process; metabolic process; hexose metabolic process; glucose metabolic process; gluconeogenesis

## References
PMID 14702039, PMID 15489334, PMID 11780052, PMID 20167786, PMID 8490617, PMID 8325643, PMID 8547315, PMID 1656199, PMID 11851336